# Fusicocca-2,10(14)-diene
KEGG compound C18229

[Properties]
* Formula: C20H32
* Exact mass: 272.2504
* Mol weight: 272.47

[Reactions]
* Geranylgeranyl diphosphate <=> Fusicocca-2,10(14)-diene + Diphosphate (R09123, EC 4.2.3.43)

[Pathways]
* Diterpenoid biosynthesis (map00904)
* Biosynthesis of secondary metabolites (map01110)

[Classification]
* Lipids > PR  Prenol lipids > PR01 Isoprenoids > PR0104 C20 isoprenoids (diterpenes) > PR010435 Fusicoccane diterpenoids

[Cross-references]
* PubChem: 103061411
* LIPIDMAPS: LMPR0104350003
